Organism: Streptococcus sanguinis SK36
Source: RegPrecise 3
Regulator type: RNA regulatory element
Size: 3 genes in 1 operons
Method: comparative genomics reconstruction; positions are relative to the first gene's start codon

Regulated operons:
- infC-rpmI-rplT. Element: TTGAGAAAAGCAGAA... at -148 (score 76). Genes: infC (SSA_1500): Translation initiation factor 3; rpmI (SSA_1499): LSU ribosomal protein L35p; rplT (SSA_1498): LSU ribosomal protein L20p.

Regulon: L20_leader regulon
Biological process: Ribosome biogenesis
Regulator family: RF00558
Regulog: L20_leader - Streptococcaceae
